RHEA:64736: 4-hydroxynonanal + NADP(+) = (E)-4-hydroxynon-2-enal + NADPH + H(+)

Left side:
- 4-hydroxynonanal: CHEBI:156112; formula C9H18O2, charge 0; SMILES CCCCCC(O)CCC=O
- NADP(+) [NADP(3−)]: CHEBI:58349; formula C21H25N7O17P3, charge -3; SMILES NC(=O)c1ccc[n+]([C@@H]2O[C@H](COP(=O)([O-])OP(=O)([O-])OC[C@H]3O[C@@H](n4cnc5c(N)ncnc54)[C@H](OP(=O)([O-])[O-])[C@@H]3O)[C@@H](O)[C@H]2O)c1
Right side:
- (E)-4-hydroxynon-2-enal: CHEBI:58968; formula C9H16O2, charge 0; SMILES CCCCCC(O)/C=C/C=O
- NADPH [NADPH(4−)]: CHEBI:57783; formula C21H26N7O17P3, charge -4; SMILES NC(=O)C1=CN([C@@H]2O[C@H](COP(=O)([O-])OP(=O)([O-])OC[C@H]3O[C@@H](n4cnc5c(N)ncnc54)[C@H](OP(=O)([O-])[O-])[C@@H]3O)[C@@H](O)[C@H]2O)C=CC1
- H(+) [hydron]: CHEBI:15378; formula H, charge 1; SMILES [H+]
Reaction SMILES (left to right): [H]C(=O)CCC(O)CCCCC.NC(=O)C1=CC=C[N+]([C@@H]2O[C@H](COP(=O)([O-])OP(=O)([O-])OC[C@H]3O[C@@H](N4C=NC5=C4N=CN=C5N)[C@H](OP(=O)([O-])[O-])[C@@H]3O)[C@@H](O)[C@H]2O)=C1>>[H]C(=O)/C=C/C(O)CCCCC.NC(=O)C1=CN([C@@H]2O[C@H](COP(=O)([O-])OP(=O)([O-])OC[C@H]3O[C@@H](N4C=NC5=C4N=CN=C5N)[C@H](OP(=O)([O-])[O-])[C@@H]3O)[C@@H](O)[C@H]2O)C=CC1.[H+]
Status: approved, chemically balanced.
Specific form of: 2,3-saturated fatty aldehyde + NADP(+) = (2E)-fatty aldehyde + NADPH + H(+) (RHEA:44724)

Enzymes curated in Swiss-Prot (7 proteins, 7 organisms):
- Rattus norvegicus (Rat): Ptgr1, Prostaglandin reductase 1 (P97584; physiological direction right-to-left; experimental; PMID:11524419)
- Bos taurus (Bovine): PTGR1, Prostaglandin reductase 1 (Q3SZJ4; physiological direction right-to-left; by similarity)
- Cavia porcellus (Guinea pig): Ptgr1, Prostaglandin reductase 1 (Q9EQZ5; physiological direction right-to-left; by similarity)
- Homo sapiens (Human): PTGR1, Prostaglandin reductase 1 (Q14914; physiological direction right-to-left; by similarity)
- Mus musculus (Mouse): Ptgr1, Prostaglandin reductase 1 (Q91YR9; physiological direction right-to-left; by similarity)
- Oryctolagus cuniculus (Rabbit): PTGR1, Prostaglandin reductase 1 (Q28719; physiological direction right-to-left; by similarity)
- Sus scrofa (Pig): PTGR1, Prostaglandin reductase 1 (Q29073; physiological direction right-to-left; by similarity)

Literature: PMID:11524419
